# Norelgestromin and ethinyl estradiol
KEGG drug D10839
Also called: Evra (TN); Xulane (TN); Zafemy (TN)

[Properties]
Component: Norelgestromin, Ethinyl estradiol

[Efficacy]
Contraceptive

[Interactions]
Drug interaction

[Classification]
Anatomical Therapeutic Chemical (ATC) classification > G GENITO URINARY SYSTEM AND SEX HORMONES > G03 SEX HORMONES AND MODULATORS OF THE GENITAL SYSTEM > G03A HORMONAL CONTRACEPTIVES FOR SYSTEMIC USE > G03AA Progestogens and estrogens, fixed combinations > G03AA13 Norelgestromin and ethinylestradiol
USP drug classification > Contraceptives > Contraceptives, Other > Ethinyl Estradiol/ Norelgestromin
New drug approvals in the USA [br08319.html] > New molecular entities and new therapeutic biological products
New drug approvals in Europe [br08329.html] > European public assessment reports (EPAR) authorised medicine
New drug approvals in the USA, Europe and Japan [br08328.html] > Approval dates by FDA, EMA and PMDA

[Comment]
ATC code: G03AA13
Product: D10839<US>

[Cross-references]
PubChem: 319902639
